Biosynthesis of  in Streptomyces malaysiensis NA3722

Organism: Streptomyces malaysiensis NA3722 (NCBI taxon 92644)
Biosynthetic class: NRPS
Locus: CP137895.1, positions 3446204-3499508. Evidence linking the locus to the compound: Correlation of genomic and metabolomic data [PMID 38265233, doi:10.1021/acs.orglett.4c00052]
Annotation: completeness complete, quality questionable, entry retired (Missing compound name).

References: PMID 38265233, doi:10.1021/acs.orglett.4c00052